TAF1: pathway-derived functional interactions
Reactome functional interaction network. Organism: Homo sapiens.

- TAF1 acts on [catalysis, expression control] TP53.
- TAF1 acts on [expression control, same complex, shared input] GTF2B.
- TAF1 acts on [expression control, same complex] TAF12, TAF5, TAF6.
- TAF1 acts on [expression control] ACTR5, ADIRF, AJUBA, AMOTL2, ANP32E, ARID1A, ASCL1, ATF3, ATF4, BCLAF1, BRCA1, BRD2, C11ORF54, CBX5, CCNC, CCT4, CCT5, CCT7, CD74, CHD2, CITED2, COL6A1, CPN2, CRKL, CTNNB1, CXCR3, DCAF6, DCN, DDX5, DGCR8, DNAJA3, E2F3, EBI3, ECD, EIF4A3, ENO1, ETV5, FABP3, FBXO28, FBXO31, FUS, GABPB1, GADD45A, GNB1L, GPX4, H2AX, H2AZ1, H2BC11, H2BC15, H3C1, H4C1, HAMP, HAPSTR1, HCFC1, HECTD1, HIRA, HMGB1, HMGB2, HNRNPC, HNRNPH1, HNRNPH3, HNRNPK, HNRNPU, HSF1, HSP90AB1, HSPA1B, HSPA5, HSPD1, ID1, ID2, IER5, IRF2, ITGB1BP1, JMJD1C, JUNB, KANSL1, KANSL2, KAT6A, KLF5, KMT2E, LRP6, LRSAM1, MAGEA12, MAGEA2, MAGEA3, MAGEC2, MAPK1, MAVS, MCL1, MDC1, MED15, MED18, MED22, MLH1, MSC, MTF2, MYLIP, NABP1, NCOA5, NELFA, NFKBIA, NOCT, NOP53, NPM1, NR0B2, NR1H3, OGT, PCNA, PHF19, PKM, PLAGL2, PMAIP1, PMF1, POLH, POLR2J3, PPIL2, PPP1R10, PRAME, PRMT5, PSMA2, PSMA7, PSME4, PTEN, PTMA, RACK1, RAD1, RAD23B, RALY, RNF149, RPL10, RPL11, RPL23, RPL26, RPL5, RPS3, RPS7, SETD5, SINHCAF, SLC9A1, SMG1, SNX17, SRSF6, SS18L1, STAT1, STAT5A, STK17B, STRN3, SUB1, TBX3, TFAP2A.
- TAF1 acts on [expression control] THAP7, TIPARP, TMBIM6, TOPORS, TRA2A, TRIB1, TRIM24, TRIM25, TSC1, TSC22D1, UBE2D3, UBE2L3, UBE2S, UBL7, UCHL1, UCHL5, WASL, WDR4, WRAP53, XBP1, XPO1, ZBTB4, ZMYND8, ZNF143, ZNF175, ZNF207, ZNF93, ZSWIM7.
- TAF1 acts on and is acted on by [catalysis, expression control, same complex, shared input] GTF2H2, POLR2A.
- TAF1 is acted on by [activation] RB1.
- TAF1 is acted on by [catalysis, same complex, shared input] CCNH, CDK7, ERCC2, ERCC3, GTF2F1, GTF2F2, GTF2H1, GTF2H3, GTF2H4, GTF2H5, MNAT1, POLR2B, POLR2C, POLR2D, POLR2E, POLR2F, POLR2G, POLR2H, POLR2I, POLR2J, POLR2K, POLR2L.
- TAF1 is functionally linked, without direction, to [same complex, shared input] GTF2A1, GTF2A2, GTF2E1, GTF2E2.
- TAF1 is functionally linked, without direction, to [same complex] CDK4, MAPK8, NCOA3, RPA1, TAF10, TAF11, TAF13, TAF15, TAF2, TAF3, TAF4, TAF4B, TAF7, TAF9, TAF9B, TBP.